Relations of Homo sapiens ZFP36 in Comparative Toxicogenomics Database, through Pathway Commons
This database curates links between chemicals and genes. Its gene-to-gene pairs are inferred by rule, often only because both genes are linked to the same chemical, so the cited papers may not show a direct effect.

ZFP36 changes the state of TNF [PMID 21606497].
ZFP36 controls expression of TNF [PMID 23288922].
ZFP36 has its expression controlled by ESR1 [PMID 14699072]; ESR2; GPER1 [PMID 19153601]; INS [PMID 28628672]; NOG [PMID 27188386].
ZFP36 has its state changed by AQP7 [PMID 11972053, 32406909]; AQP9 [PMID 11972053, 19341753, 32406909]; AS3MT [PMID 28537708, 32406909]; CTSL [PMID 23968587, 32406909]; CYP2A6 [PMID 21606497]; GSTO1 [PMID 16930657, 32406909]; PNP [PMID 12928150, 19248796, 32406909]; SLCO1B1 [PMID 16479312, 32406909].
ZFP36 is affected by 17beta-estradiol [PMID 14699072, 15598610, 19153601, 20404318, 25210133, 32145629]; 2,2',4,4'-Tetrabromodiphenyl ether [PMID 31173147]; 2,3,7,8-tetrachlorodibenzodioxine [PMID 15034205, 20106945, 21632981, 26238291, 34747641]; 2-palmitoylglycerol [PMID 37199045]; 3-isobutyl-1-methyl-7H-xanthine [PMID 28628672]; 4-hydroxynon-2-enal [PMID 12419474, 19191707]; Arsenic Trioxide [PMID 12749819, 20458559]; Copper [PMID 20971185, 24690739]; Delta(9)-tetrahydrocannabinol [PMID 32103029]; KT 5720 [PMID 21969073]; Licochalcone B [PMID 33647349]; N(alpha)-methyl-L-tryptophan [PMID 31054353]; N,N,N',N'-tetrakis(2-pyridylmethyl)ethylenediamine [PMID 12756304]; N-benzyloxycarbonyl-L-leucyl-L-leucyl-L-leucinal [PMID 23288922]; N-methyl-4-phenylpyridinium [PMID 24810058]; Nicotine [PMID 21606497]; Resveratrol [PMID 23557933, 26537190]; Rosiglitazone [PMID 20847119]; SB 203580 [PMID 21969073]; Vitamin E [PMID 19244175]; Zinc deficiency [PMID 18593933]; acrylamide [PMID 32763439]; afimoxifene [PMID 19153601]; all-trans-retinoic acid [PMID 33167477]; amiodarone [PMID 19774075].
ZFP36 is affected by arsenite(3-) [PMID 32406909]; belinostat [PMID 27188386]; benzene [PMID 19162166]; benzo[a]pyrene [PMID 15034205, 21569818, 22228805, 22316170, 26238291]; bisphenol F [PMID 28628672]; butanal [PMID 26079696]; cadmium atom [PMID 16439709, 35301059]; cadmium dichloride [PMID 19010381, 26260164]; caffeine [PMID 35688186]; calcitriol [PMID 16002434, 21592394]; cannabidiol [PMID 33244087]; carbamazepine [PMID 25979313]; chloropicrin [PMID 26352163]; chloroquine [PMID 35302183]; cisplatin [PMID 21151649, 26260164]; copper(II) sulfate [PMID 19549813]; cortisol [PMID 21980503]; crocidolite asbestos [PMID 18687144]; cyclosporin A [PMID 25562108]; cylindrospermopsin [PMID 24921660]; decabromodiphenyl ether [PMID 24834073]; dexamethasone [PMID 20032058, 22733784, 23946490, 25047013, 28628672]; dicrotophos [PMID 28302478]; dieldrin [PMID 20438755, 31068361]; diethyl maleate [PMID 21969073].
ZFP36 is affected by dimethyl sulfoxide [PMID 24834073]; disodium selenite [PMID 18175754]; disulfiram [PMID 24690739]; dorsomorphin [PMID 27188386]; doxorubicin [PMID 29803840]; formaldehyde [PMID 28937961]; hydrogen peroxide [PMID 18687144, 20044591]; hydroquinone [PMID 23288922, 35302183]; indometacin [PMID 28628672]; iron dichloride [PMID 35984750]; isoeugenol [PMID 21969073]; leflunomide [PMID 28988120]; lipopolysaccharide [PMID 21606497]; medroxyprogesterone acetate [PMID 15866426]; mercury dibromide [PMID 26272509, 27188386]; methyllycaconitine [PMID 21606497]; methylmercury chloride [PMID 28001369]; nickel atom [PMID 12540486, 24768652, 25583101]; niclosamide [PMID 28284560]; okadaic acid [PMID 23288922]; ozone [PMID 35430440]; p-chloromercuribenzoic acid [PMID 27188386]; phenylmercury acetate [PMID 26272509, 27188386]; phorbol 13-acetate 12-myristate [PMID 19945525, 31068361]; pioglitazone [PMID 20847119].
ZFP36 is affected by progesterone [PMID 21795739]; propanal [PMID 26079696]; quercetin [PMID 21632981]; raloxifene hydrochloride [PMID 14699072]; rotenone [PMID 28374803, 29955902]; silicon dioxide [PMID 23806026, 25895662]; sodium arsenite [PMID 12016162, 15944294, 36209798]; tamoxifen [PMID 14699072, 17555576]; temozolomide [PMID 31758290]; tert-butyl hydroperoxide [PMID 20847119]; testosterone [PMID 21592394]; tobramycin [PMID 26260164]; troglitazone [PMID 20847119]; urethane [PMID 28818685]; valproic acid [PMID 25979313, 29154799]; zinc oxide [PMID 21769377]; zinc sulfate [PMID 12756304].
ZFP36 is in a complex with G3BP1; STAT3.